YBX2 (Homo sapiens): relations recorded in Comparative Toxicogenomics Database

YBX2 is affected by 3',5'-cyclic UMP; Arsenic [PMID 21291286]; N(alpha)-methyl-L-tryptophan [PMID 31054353]; aflatoxin B1 [PMID 30157460]; aristolochic acid A [PMID 33212167]; benzo[a]pyrene [PMID 27901495]; butanal [PMID 26079696]; dicrotophos [PMID 28302478]; ethylparaben [PMID 37690743]; fulvestrant [PMID 31601247]; nickel atom [PMID 24768652, 25583101]; pentanal [PMID 26079696]; ribonucleotide; silicon dioxide [PMID 25895662]; sunitinib [PMID 31533062]; valproic acid [PMID 19101580, 21427059].